# LHX1
Organism: Homo sapiens
Identifier: P48742
Protein name: LIM/homeobox protein Lhx1

Regulation collected from pathway and interaction resources:
1. Signalling regulators without a cited paper, each inhibits LHX1: LHX9 [Wang]
2. HNF1B (Hepatocyte nuclear factor 1-beta) induces transcription of LHX1 [ExTRI, NTNU.Curated; PMID 21281489]
3. ISL1 (Insulin gene enhancer protein ISL-1) represses transcription of LHX1 [ExTRI, NTNU.Curated; PMID 19361492]

Intercellular roles and location: intracellular